A KEGG ortholog group

## Functional classification
KEGG Orthology (KO) > Brite Hierarchies > Protein families: signaling and cellular processes > Transporters
Transporters > Major facilitator superfamily (MFS) > Nitrate/nitrite transporters > Proton-dependent oligopeptide transporter (POT/PTR) family

This ortholog is MFS transporter, POT/PTR family, peptide/nitrate/nicotianamine transporter.
KEGG ortholog K26562
Symbol: NPF5, NRT1, NAET

## Genes in model organisms
Arabidopsis thaliana (thale cress): AT1G22540, AT1G22550, AT1G22570, AT1G72120, AT1G72125, AT1G72130, AT1G72140, AT2G37900, AT2G38100, AT2G40460, AT3G01350, AT3G53960, AT3G54450, AT5G14940, AT5G46040, PTR3
Oryza sativa japonica (Japanese rice): 107276270, 107276738, 112935994, 112937603, 136356407, 4324944, 4324947, 4331559, 4334618, 4337504, 4338457, 4338880, 4338881, 4340618, 4348864, 4348866, 9270493

## Cross-references
GO: 0042937 0071916 0080054
TC: 2.A.17.3.4 2.A.17.3.23 2.A.17.3.25 2.A.17.3.26

## References
Karim S et al. AtPTR3, a wound-induced peptide transporter needed for defence against virulent bacterial pathogens in Arabidopsis. Planta 225:1431-45 (2007) doi:10.1007/s00425-006-0451-5
He YN et al. Tonoplast-localized nitrate uptake transporters involved in vacuolar nitrate efflux and reallocation in Arabidopsis. Sci Rep 7:6417 (2017) doi:10.1038/s41598-017-06744-5
Chao ZF et al. NPF transporters in synaptic-like vesicles control delivery of iron and copper to seeds. Sci Adv 7:eabh2450 (2021) doi:10.1126/sciadv.abh2450
Shimizu T et al. Arabidopsis NPF4.6 and NPF5.1 Control Leaf Stomatal Aperture by Regulating Abscisic Acid Transport. Genes (Basel) 12:885 (2021) doi:10.3390/genes12060885
Kumar A et al. Genome-wide identification and in silico analysis of NPF, NRT2, CLC and SLAC1/SLAH nitrate transporters in hexaploid wheat (Triticum aestivum). Sci Rep 12:11227 (2022) doi:10.1038/s41598-022-15202-w
